# C1b-C4a:N1a+*-*+O4a:C5a-C1c; C5a-C1c:O5a+*-*+N1a:C1b+C1b-C1b+C4a; N1a-N1a:C1b+*-*+C1c:*-*; O5a-O4a:C5a+*-*+C4a:*-*
KEGG reaction class RC00677 (atom-type changes at the reaction centre, the different atoms and the matched atoms)

Substrate-product pairs
  5-Aminolevulinate / (S)-4-Amino-5-oxopentanoate

Reactions
  5-Aminolevulinate <=> (S)-4-Amino-5-oxopentanoate (R02272)

Pathways
  Porphyrin metabolism (rn00860)
  Metabolic pathways (rn01100)
  Biosynthesis of secondary metabolites (rn01110)
  Microbial metabolism in diverse environments (rn01120)
  Biosynthesis of cofactors (rn01240)

Orthologs
  glutamate-1-semialdehyde 2,1-aminomutase [EC:5.4.3.8] (K01845)
